Binding of antagonist to glucocorticoid hormone receptor leads to Antagonism, Glucocorticoid hormone receptor
Key event relationship 3182, AOP-Wiki
Upstream event: Binding of antagonist to glucocorticoid hormone receptor
Downstream event: Antagonism, Glucocorticoid hormone receptor

Part of:
- Reduced oligodendrocyte differentiation during neurodevelopment leading to impaired learning and memory (AOP 525)